Cadaverine <=> Piperideine
KEGG reaction R03666

Equation:
Cadaverine <=> Piperideine

Compounds:
  Cadaverine (C01672, C5H14N2)
  Piperideine (C06181, C5H9N)

Substrate-product pairs:
  Cadaverine / Piperideine (RC02885)

Comment:
  two-step reaction (R06740+R06741), diamine oxidase (EC1.4.3.21)
  Ref:1. Agents Actions 1983; 13: 262-264
